PLAGL1 (pleiomorphic adenoma gene-like 1)
Signalling relations curated in SPIKE. Organism: Homo sapiens.

- Upstream: TP53 activates (+) PLAGL1 by transcription regulation. Automated transfer [Riley 2008, PMID 18431400]
- Interacts with: AR [PMID 10669760]; SMAD3 (Y2H) [PMID 15231748]